GLN4 (SGD:S000005694)
GO-CAM causal activity model. Organism: Saccharomyces cerevisiae S288C.

Annotated activities:
- GLN4 has glutamine-tRNA ligase activity [direct assay: PMID 2991203]
- GLN4 has mRNA binding [high throughput direct assay: PMID 23222640]
- GLN4 has no recorded biological process [no data found: GO_REF:0000015]
- GLN4 has zinc ion binding [automatically integrated combinatorial: PMID 30358795]
Other statements:
- GLN4 (located in cytosol) [direct assay: PMID 15706032]
- GLN4 (located in mitochondrion) [direct assay: PMID 15706032]